Reactions and enzymes of one metabolic pathway
- exo-(1->4)-alpha-D-glucan lyase (EC 4.2.2.13): (1rarr4)-alpha-D-glucan = 1,5-anhydro-D-fructose + D-glucopyranose
   note: natural substrates, polymer
   ids: MetaCyc 4.2.2.13-RXN
- aldos-2-ulose dehydratase (EC 4.2.1.110); 1,5-anhydro-D-fructose dehydratase (EC 4.2.1.111): 1,5-anhydro-D-fructose = 1,5-anhydro-4-deoxy-D-glycero-hex-3-en-2-ulose + H2O
   note: natural substrates
   ids: MetaCyc 4.2.1.111-RXN; BRENDA BR48772
- aldos-2-ulose dehydratase (EC 4.2.1.110); ascopyrone tautomerase (EC 5.3.2.7); no enzyme assigned: 1,5-anhydro-4-deoxy-D-glycero-hex-3-en-2-ulose = 2-hydroxy-2-(hydroxymethyl)-2H-pyran-3(6H)-one
   note: natural substrates
   ids: MetaCyc RXN-8986; BRENDA BR48773,BS427355
- ascopyrone tautomerase (EC 5.3.2.7): 1,5-anhydro-4-deoxy-D-glycero-hex-3-en-2-ulose = 1,5-anhydro-4-deoxy-D-glycero-hex-1-en-3-ulose
   note: natural substrates
   ids: MetaCyc 5.3.3.15-RXN; BRENDA BR48775
Gene names in square brackets are Swiss-Prot proteins with that EC number.

Pathway: glycogen degradation III (via anhydrofructose) (MetaCyc pathway; reactions matched in BKMS-react)